Flavonoid biosynthesis in Pinus strobus (Eastern white pine)

Class: Secondary metabolite biosynthesis

Member: Chalcone synthase, gene CHS, UniProt O65872, EC 2.3.1.74
  (E)-4-coumaroyl-CoA + 3 malonyl-CoA + 3 H(+) = 2',4,4',6'-tetrahydroxychalcone + 3 CO2 + 4 CoA [RHEA:11128]
  Function: The primary product of this enzyme is 4,2',4',6'-tetrahydroxychalcone (also termed naringenin-chalcone or chalcone) which can under specific conditions spontaneously isomerize into naringenin.
